# SLC29A4
Type: protein
Organism: Homo sapiens
Identifier: Q7RTT9
Protein name: Equilibrative nucleoside transporter 4

Curated causal relations that act on it:
WT1 (Wilms tumor protein) increases the expression of SLC29A4 by transcriptional regulation.
  Evidence (PMID 18523561): ENT4 is transcriptionally activated by both isoforms of EWS/WT1 as evidenced by promoter-reporter and chromatin immunoprecipitation (ChIP) analyses.